Organism: Homo sapiens
Modification: acetylation

Substrates and sites (the sources may list a subunit or partner of the modifying enzyme):
1. H4C14: Lys9 [SIGNOR; PMID 20018852]; Lys17 [SIGNOR; PMID 16227571, 20018852]

Enzyme: KANSL1
Protein name: KAT8 regulatory NSL complex subunit 1